Curated chemical-gene interactions, Comparative Toxicogenomics Database
Organism: Gallus gallus

Effects on cell and tissue processes:
- [Thiram affects ribonucleoside metabolic process] which results in decreased abundance of the compound, in Heart (PMID 36288636)

Compound: 1-methylguanosine (MeSH C020770)
